EIF3A (eukaryotic translation initiation factor 3, subunit A)
Signalling relations curated in SPIKE. Organism: Homo sapiens.

- Member of: eIF3 subunits complex (complex)
- Interacts with: EIF3L (Y2H) [PMID 17145710, 17353931]; EIF3B (Y2H) [PMID 11169732]; EIF3H (Y2H) [PMID 17145710, 17353931]; EIF3D (Y2H) [PMID 17145710, 17353931]; EIF3F (Y2H) [PMID 17145710, 17353931]; EIF3I (Y2H) [PMID 17145710, 17353931]; YWHAZ [PMID 15161933]; SCLY (IP) [PMID 11169732]; ATG12 (Y2H) [PMID 17145710, 17353931]; BBS1 (Y2H) [PMID 18000879]; TFE3 (Y2H) [PMID 17145710, 17353931]; EIF4A1 (Y2H) [PMID 17145710, 17353931]; EIF4B [PMID 8816444]; EIF4A2 (IP) [PMID 17353931]; EIF1B (Y2H) [PMID 17145710, 17353931]; EIF3E (Y2H) [PMID 17145710, 17353931]; MCC (Y2H) [PMID 17145710, 17353931]; EIF3M (Y2H) [PMID 17145710, 17353931]; EIF3K (Y2H) [PMID 17145710, 17353931]; INTS6 (IP) [PMID 17353931]; IKBKE (Y2H) [PMID 17145710, 17353931]